VIPR2: innate immunity interactions
Curated in InnateDB. Organism: Homo sapiens.

ERBB2IP physically interacts with VIPR2 (physical interaction). peptide array, PMID 15123239; unspecified method, PMID 15123239